Uroporphyrinogens
Mus musculus, Comparative Toxicogenomics Database, MeSH D014577

Interactions in context:
- CAT inhibits the reaction [[XDH protein co-treated with Edetic Acid analog] results in increased oxidation of Uroporphyrinogens] (PMID 1567206)
- 2-amino-3,4-dimethylimidazo(4,5-f)quinoline inhibits the reaction [CYP1A2 protein results in increased oxidation of Uroporphyrinogens] (PMID 1567206)
- CYP1A2 protein results in increased oxidation of Uroporphyrinogens (PMID 1567206)
- Ketoconazole inhibits the reaction [CYP1A2 protein results in increased oxidation of Uroporphyrinogens] (PMID 1567206)
- Phenacetin inhibits the reaction [CYP1A2 protein results in increased oxidation of Uroporphyrinogens] (PMID 1567206)
- [XDH protein co-treated with Edetic Acid analog] results in increased oxidation of Uroporphyrinogens (PMID 1567206)
